RBBP5: pathway-derived functional interactions
Reactome functional interaction network. Organism: Homo sapiens.

- RBBP5 acts on [catalysis, same complex, same reaction, shared input] POLR2A, POLR2B, POLR2C, POLR2D, POLR2E, POLR2F, POLR2G, POLR2H, POLR2I, POLR2J, POLR2K, POLR2L.
- RBBP5 acts on [catalysis, same complex, shared input] EP300, NCOA3, RARA, RARG, RXRA.
- RBBP5 acts on [catalysis, shared input] AJUBA, EED, EZH2, HDAC3, NCOR1, RBBP4, RBBP7, SUZ12.
- RBBP5 acts on and is inhibited (-) by [activation, inhibition, same complex, same reaction, shared input] EGR2.
- RBBP5 acts on and is inhibited (-) by [activation, inhibition] HDAC1, HOXB3, PRMT6, SIN3A.
- RBBP5 acts on and is inhibited (-) by [catalysis, inhibition, same complex, same reaction, shared input] H3-3A, H3C1, H3C15, H4C1.
- RBBP5 is acted on by [activation] HOXA1.
- RBBP5 is acted on by [catalysis] COPS2, COPS3, COPS4, COPS5, COPS6, COPS7A, COPS7B, COPS8, GPS1.
- RBBP5 is functionally linked, without direction, to [same complex, same reaction, shared input] ASH2L, DPY30, HOXB1, KDM6A, KMT2C, KMT2D, MEIS1, NCOA6, PAGR1, PAXIP1, PBX1, PKNOX1, WDR5.
- RBBP5 is functionally linked, without direction, to [same complex, shared input] AKAP8L, BCL9, BCL9L, BOD1, BOD1L1, CAND1, CCDC22, CCNC, CDK8, COMMD1, CREBBP, CTCF, CTNNB1, CXXC1, GATA1, HCFC1, HCFC2, JUN, KAT2B, KMT2A, KMT2B, LEF1, MAFB, MED1, MED10, MED12, MED13, MED14, MED16, MED17, MED20, MED23, MED24, MED27, MED30, MED31, MED4, MED6, MED7, MEN1, NCOA1, NCOA2, NCOA4, NEDD8, PAX6, PPARG, PPARGC1A, PPARGC1B, PRMT1, PSIP1, PYGO1, PYGO2, RARB, SETD1A, SETD1B, TCF7L2, UBE2M, WDR82, YY1, ZFPM1.
- RBBP5 is functionally linked, without direction, to [same complex] CUL4A, CUL4B, DDB1, RBX1.
- RBBP5 is functionally linked, without direction, to [same reaction] CNOT6, CNOT9, PIAS2, ZNF335.
- RBBP5 is functionally linked, without direction, to [shared input] APC, BTRC, CTBP1, PCGF2.
- RBBP5 is inhibited by (-) [inhibition, same complex, shared input] CBFB, RUNX1.